MNXR196455: N-acetyllactosaminide beta-1,6-N-acetylglucosaminyltransferase

Reaction: UDP + a beta-D-Gal-(1->4)-beta-D-GlcNAc-(1->3)-[beta-D-GlcNAc-(1->6)]-beta-D-Gal-(1->4)-N-acetyl-beta-D-GlcNAc derivative = UDP-N-acetyl-alpha-D-glucosamine + an i antigen
Not balanced or not checked.
EC numbers: 2.4.1.150 (N-acetyllactosaminide beta-1,6-N-acetylglucosaminyltransferase)

The same reaction in each source database:
- MetaCyc 2.4.1.150-RXN: UDP-N-acetyl-alpha-D-glucosamine + an i antigen => a beta-D-Gal-(1->4)-beta-D-GlcNAc-(1->3)-[beta-D-GlcNAc-(1->6)]-beta-D-Gal-(1->4)-beta-D-GlcNAc-R + UDP + H+
